Mechanisms involved in mutant p53 exerting GOF effects
Mutant p53 in head and neck squamous cell carcinoma: Molecular mechanism of gain‑of‑function and targeting therapy (Review). Minmin Li, et al. Oncol Rep. 2023 Sep;50(3). PMC10394732, F2

Mechanisms involved in mutant p53 exerting GOF effects. (A) The functional modes involved in mutant p53 exerting GOF effects. I) Mutant p53 binds novel sites to induce transactivation of target genes. II) Mutant p53 interacts with other TFs to induce transactivation of target genes. III) Mutant p53 inhibits other TFs via protein-protein interactions to disrupt the expression of genes targeted by those TFs. (B) The effects of GOF produced by mutant p53 in tumors. The triple complex formed by NF-Y, mutant p53 and P300 proteins can promote the expression of NF-Y target genes, including cyclin A and CDK1, thus enhancing DNA synthesis to copy with DNA damage. In head and neck squamous cell carcinoma, mutant p53 participates in transcriptional regulation of its target genes including MYC, SMARCD1 and AMPK to promote cell proliferation by binding to their DNA domains. By binding to DNA regions, mutant p53 can regulate the expression of particular ncRNAs, including lincRNA-p21, lncMIR205HG, miR-205-5p and circPVT1, leading to apoptosis, proliferation and DNA damage repair. p53 regulates the upregulation of the IL17 signaling pathway in the tumor microenvironment and depletes CD8+ cells, thus abolishing the immunotherapeutic effect of anti-PD-1 antibody treatment in OSCC. Mutant p53 exerts GOF activity by interacting with p63 and p73 to inhibit the expression of related proteins, including PUMA/Bax, to inhibit apoptosis. GOF, gain-of-function; TF, transcription factor; NF-Y, nuclear transcription factor Y subunit α; CDK1, cyclin dependent kinase 1; ncRNAs, noncoding RNAs; IL17, interleukin 17; OSCC, oral squamous cell carcinoma; RE, response element; PD-1, programmed cell death protein-1; AMPK, adenosine monophosphate-activated protein kinase; Bax, Bcl-2-associated X; PUMA, p21/p53 upregulated modulator of apoptosis

Automatic matches of the figure's words to Homo sapiens gene names (unchecked): TF, IL7, MYC, SMARCD1, CDK1, BAX
